Relations of Homo sapiens ANKRD20A2P in Comparative Toxicogenomics Database, through Pathway Commons

ANKRD20A2P is affected by 8-Br-cAMP [PMID 22079614]; benzo[a]pyrene [PMID 21871943]; butanal [PMID 26079696]; cadmium dichloride [PMID 26472689]; copper(II) sulfate [PMID 19549813]; folic acid [PMID 21867686]; malathion [PMID 37047231]; silicon dioxide [PMID 25895662]; valproic acid [PMID 29154799].